MNXR148738: [Citrate-(pro-3S)-lyase](acetyl-form) hydrolase

Reaction: Holo-[citrate (pro-3S)-lyase] (MNXM162949) + acetate (MNXM26) = Acetyl-[pcp] (MNXM727672) + H2O (WATER)
Not balanced or not checked.
EC numbers: 3.1.2.16 (citrate-lyase deacetylase)

The same reaction in each source database:
- ModelSEED rxn06695 ([Citrate-(pro-3S)-lyase](acetyl-form) hydrolase; R04450): H2O + Citrate (pro-3S)-lyase (acetyl form) = Acetate + H+ + Citrate (pro-3S)-lyase (thiol form)
